Organism: Streptococcus agalactiae serotype III (strain NEM316)

Sub-pathway: 5-phospho-alpha-D-ribose 1-diphosphate from D-ribose 5-phosphate (route I)
Step 1 of 1: Ribose-phosphate pyrophosphokinase 1, gene prs1 (gbs0017), UniProt Q8E7X8, EC 2.7.6.1
  D-ribose 5-phosphate + ATP = 5-phospho-alpha-D-ribose 1-diphosphate + AMP + H(+) [RHEA:15609]
  Cofactors: Mg(2+)
  Location: Cytoplasm
  Evidence for the pathway: by sequence model
Step 1 of 1: Putative ribose-phosphate pyrophosphokinase 2, gene prs2 (gbs1164), UniProt Q8E568, EC 2.7.6.1
  D-ribose 5-phosphate + ATP = 5-phospho-alpha-D-ribose 1-diphosphate + AMP + H(+) [RHEA:15609]
  Cofactors: Mg(2+)
  Location: Cytoplasm
  Evidence for the pathway: by sequence model

Pathway: 5-phospho-alpha-D-ribose 1-diphosphate biosynthesis (metabolic intermediate biosynthesis) in Streptococcus agalactiae serotype III (strain NEM316).
